The glycolytic pathway
Interaction among Skeletal Muscle Metabolic Energy Systems during Intense Exercise. Julien S. Baker, et al. J Nutr Metab. 2010;2010:905612. PMC3005844, F8

The glycolytic pathway. Note the duplication of phase 2 3-carbon metabolite reactions to account for the 6 carbons of each metabolite from phase 1.
